Reaction: glycine betaine,NADH:oxygen oxidoreductase (demethylating)
KEGG reaction R13016

Equation
Betaine + NADH + H+ + Oxygen <=> N,N-Dimethylglycine + NAD+ + Formaldehyde + H2O

Compounds
* H2O (C00001, H2O)
* NAD+ (C00003, C21H28N7O14P2)
* NADH (C00004, C21H29N7O14P2)
* Oxygen (C00007, O2)
* Formaldehyde (C00067, CH2O)
* H+ (C00080, H)
* Betaine (C00719, C5H11NO2)
* N,N-Dimethylglycine (C01026, C4H9NO2)

Substrate-product pairs
* Betaine / N,N-Dimethylglycine (RC00496)

Pathways
* Glycine, serine and threonine metabolism (map00260)
* Metabolic pathways (map01100)

Modules
* Betaine degradation, bacteria, betaine => pyruvate (M00975)

Enzymes
* glycine betaine monooxygenase (EC 1.14.13.251)

Orthologs
* glycine betaine monooxygenase A (gbcA, bmoA, K00479)
* glycine betaine monooxygenase B (gbcB, bmoB, K21832)
